Relations of Homo sapiens TMEM37 in Comparative Toxicogenomics Database, through Pathway Commons
This database curates links between chemicals and genes. Its gene-to-gene pairs are inferred by rule, often only because both genes are linked to the same chemical, so the cited papers may not show a direct effect.

TMEM37 has its expression controlled by NOG [PMID 27188386].
TMEM37 is affected by (-)-epigallocatechin 3-gallate [PMID 22079256]; 17beta-estradiol [PMID 31614463]; 2,2',4,4',5,5'-hexachlorobiphenyl [PMID 23146750]; 2,3,7,8-tetrachlorodibenzodioxine [PMID 20106945, 21632981]; 3,3',4,4',5-pentachlorobiphenyl [PMID 23146750]; N(alpha)-methyl-L-tryptophan [PMID 31054353]; S-(1,2-dichlorovinyl)-L-cysteine [PMID 35811015]; Silver [PMID 26014281]; aflatoxin B1 [PMID 20106945, 22100608, 27153756]; aristolochic acid A [PMID 33212167]; benzo[a]pyrene [PMID 20064835, 20106945, 27901495, 32234424]; bisphenol A [PMID 22576693, 25181051, 27685785, 28505145, 30903817, 33221593 and 2 more]; butanal [PMID 26079696]; cadmium atom [PMID 21120746, 23369406]; calcitriol [PMID 21592394, 26485663]; copper(II) sulfate [PMID 19549813]; cyclosporin A [PMID 20106945, 21632981, 25562108, 27989131]; dorsomorphin [PMID 27188386]; entinostat [PMID 26272509, 27188386]; leflunomide [PMID 28988120]; lipopolysaccharide [PMID 35811015]; menadione [PMID 20044591]; mercury dibromide [PMID 26272509, 27188386]; ochratoxin A [PMID 22124623]; p-chloromercuribenzoic acid [PMID 26272509, 27188386].
TMEM37 is affected by paracetamol [PMID 26690555, 29067470, 33387578]; poly(ethylene glycol) [PMID 24888373]; potassium chromate [PMID 22079256]; progesterone [PMID 20864642]; propanal [PMID 26079696]; sodium arsenite [PMID 34032870]; sulforaphane [PMID 31838189]; testosterone [PMID 21592394]; triclosan [PMID 30510588]; urethane [PMID 28818685]; valproic acid [PMID 24935251, 26272509, 27188386, 28001369, 29154799]; zoledronic acid [PMID 24714768].